Text mining of the figure suggests these Homo sapiens genes: STAT1, STAT2, IRF9, MED14, ISG15

Caption: Figure 1. Diagrammatic representation of transcription regulation in response to IFN stimulation. (A) Binding of type I or type III IFN to their cognate receptors initiates a signaling cascade that results in phosphorylation and heterodimerization of STAT1 and STAT2 and association with IRF9 to form the active transcription factor complex ISGF3. (B) STAT1 and STAT2 primarily associate to form ISGF3, but have also been reported to form other transcription factor complexes in response to IFN stimulation. These include AAF/GAF, U-STAT1, a STAT2/IRF9 complex, and ISGF3II. AAF/GAF has been widely reported to form in response to IFNα stimulation but the other complexes are less well understood. Accumulation of U-STAT1 has been shown to regulate ISG transcription; however, the structure and composition of the active transcription factor are not yet known. A STAT2/IRF9 complex has been reported to be transcriptionally active when overexpressed and ISGF3II has been identified in a single cell line. (C) ISGF3, the canonical transcription factor, regulates the transcription of many ISGs. However, the co-regulators necessary for gene expression vary from gene to gene. Three ISGs, ISG54, 9–27, and ISG15, are depicted here along with their gene-specific co-regulators as examples of the differential regulation in the IFN pathway.
Paper: Transcriptional regulation by STAT1 and STAT2 in the interferon JAK-STAT pathway. Nancy Au-Yeung, et al. JAKSTAT. 2013 Jul 1;2(3):e23931. PMC3772101, F1
Pathway figure: Transcriptional regulation by STAT1 and STAT2 in the interferon JAK-STAT pathway
